Compound: Zedoarol
KEGG compound C17490

[Properties]
- Formula: C15H18O3
- Exact mass: 246.1256
- Mol weight: 246.30

[Cross-references]
- PubChem: 96023836
- KNApSAcK: C00020430
- NIKKAJI: J988.010K
